Lhb (MGI:MGI:96782)
Organism: Mus musculus
Type: Gene Ontology causal activity model

Annotated activities:
- Lhb acts causally upstream of or within luteinizing hormone signaling pathway (part of ovarian follicle development; occurs in ovary) [direct assay: PMID 19474061]
Other statements:
- Lhb (located in cytoplasm) [direct assay: PMID 24739304]